2-ADNT glucoside (cpd22686) in ModelSEED biochemistry

formula C13H17N3O9, charge 0, mass 359.0; SMILES Cc1c(NC2O[C@H](CO)[C@@H](O)[C@H](O)[C@H]2O)cc([N+](=O)[O-])cc1[N+](=O)[O-]; InChIKey CMGFICSLNOXZET-HENWMNBSSA-N

Synonyms: 2-amino-4,6-dinitrotoluene glucoside

MetaCyc CPD-10452

Formed in:
- 2-Amino-4,6-dinitrotoluene + UDP-GLUCOSE => UDP + H+ + 2-ADNT glucoside (rxn25804)
- UDP-glucose + 2-Amino-4,6-dinitrotoluene => UDP + H+ + 2-ADNT glucoside (rxn46425)